HER1 (SGD:S000005753)
Organism: Saccharomyces cerevisiae S288C
Type: Gene Ontology causal activity model

Annotated activities:
- HER1 acts in endoplasmic reticulum organization [genetic interaction: PMID 18667535]
- HER1 has no recorded molecular function [no data found: GO_REF:0000015]
Other statements:
- HER1 (located in cytoplasm) [high throughput direct assay: PMID 14562095]
- HER1 (located in mitochondrion) [high throughput direct assay: PMID 14576278]